Pterine Biosynthesis
Source: PathBank, through Pathway Commons. Organism: Homo sapiens.
Genes (8): AKR1B1, CBR1, DHFR, GCH1, GCHFR, PTS, QDPR, SPR
Small molecules (15): 1-hydroxy-2-Oxopropyl tetrahydropterin; 2,5-diamino-6-ribosylamino-4(3H)pyrimidinone 5'-triphosphate; 5,6,7,8-tetrahydrobiopterin; 6-lactoyl-5,6,7,8-tetrahydropterin; 7,8-dihydrobiopterin; 7,8-dihydroneopterin; 7,8-dihydroneopterin 3'-triphosphate; DNA containing guanine; GTP; Sepiapterin; dyspropterin; formic acid; nucleoside 5'-triphoshate(3-); triphosphoric acid; water
The pairs below are inferred automatically from reactions and complexes. Any citations are for those, not for the pair itself.

Network:
- Each of AKR1B1, CBR1 catalyses a step that precedes the step catalysed by SPR.
- DHFR catalyses a step that precedes the step catalysed by CBR1, SPR.
- GCH1 catalyses a step that precedes the step catalysed by PTS [PMID 2500984, 3536512, 7563095, 7663943, 8068008, 8137809 and 3 more].
- GCHFR catalyses a step that precedes the step catalysed by PTS [PMID 3536512, 7563095, 7663943, 8068008, 8137809, 8307017 and 1 more].
- PTS catalyses a step that precedes the step catalysed by AKR1B1, CBR1; SPR [PMID 1883349, 3536512, 7563095, 8137809, 8307017, 10531334 and 2 more].
- SPR catalyses a step that precedes the step catalysed by DHFR [PMID 18511317, 19666465]; QDPR [PMID 7317032, 8304110].
- 5,6,7,8-tetrahydrobiopterin is consumed under control of DHFR, QDPR.
- water is consumed under control of GCH1 [PMID 2500984, 7663943, 8068008]; GCHFR [PMID 7663943, 8068008].
- Each of GTP, nucleoside 5'-triphoshate(3-), 2,5-diamino-6-ribosylamino-4(3H)pyrimidinone 5'-triphosphate is consumed under control of GCH1, GCHFR.
- 7,8-dihydroneopterin is consumed under control of CBR1, SPR.
- 6-lactoyl-5,6,7,8-tetrahydropterin is consumed under control of SPR [PMID 8304110].
- dyspropterin is consumed under control of AKR1B1, CBR1; SPR [PMID 1883349, 10727395, 14729142].
- 1-hydroxy-2-Oxopropyl tetrahydropterin is consumed under control of SPR.
- 7,8-dihydroneopterin 3'-triphosphate is consumed under control of PTS.
- 5,6,7,8-tetrahydrobiopterin is used to produce 7,8-dihydrobiopterin, 7,8-dihydroneopterin.
- Each of water, GTP is used to produce formic acid, nucleoside 5'-triphoshate(3-).
- 7,8-dihydroneopterin is used to produce DNA containing guanine, Sepiapterin.
- 6-lactoyl-5,6,7,8-tetrahydropterin is used to produce 5,6,7,8-tetrahydrobiopterin [PMID 1883349]; 1-hydroxy-2-Oxopropyl tetrahydropterin, Sepiapterin.
- dyspropterin is used to produce 6-lactoyl-5,6,7,8-tetrahydropterin [PMID 1883349, 2511841]; 1-hydroxy-2-Oxopropyl tetrahydropterin.
- 1-hydroxy-2-Oxopropyl tetrahydropterin is used to produce 6-lactoyl-5,6,7,8-tetrahydropterin.
- 7,8-dihydroneopterin 3'-triphosphate is used to produce dyspropterin, triphosphoric acid.
- nucleoside 5'-triphoshate(3-) is used to produce 2,5-diamino-6-ribosylamino-4(3H)pyrimidinone 5'-triphosphate, formic acid.
- AKR1B1 controls production of 6-lactoyl-5,6,7,8-tetrahydropterin.
- CBR1 controls production of 6-lactoyl-5,6,7,8-tetrahydropterin, Sepiapterin.
- DHFR controls production of 7,8-dihydroneopterin.
- Each of GCH1, GCHFR controls production of 2,5-diamino-6-ribosylamino-4(3H)pyrimidinone 5'-triphosphate, 7,8-dihydroneopterin 3'-triphosphate, formic acid, nucleoside 5'-triphoshate(3-).
- PTS controls production of dyspropterin [PMID 3536512, 7563095, 8137809, 8307017, 10531334, 10727395]; triphosphoric acid.
- QDPR controls production of 7,8-dihydrobiopterin.
- SPR controls production of 5,6,7,8-tetrahydrobiopterin [PMID 1883349, 10727395, 14729142]; 1-hydroxy-2-Oxopropyl tetrahydropterin, 6-lactoyl-5,6,7,8-tetrahydropterin, Sepiapterin.
- water reacts with GTP.
- Found in complexes with one another: GCH1, GCHFR.